Pathway: lipid IV(A) biosynthesis
Organism: Citrobacter koseri (strain ATCC BAA-895 / CDC 4225-83 / SGSC4696)

Class: Glycolipid biosynthesis

Sub-pathway: lipid IV(A) from (3R)-3-hydroxytetradecanoyl-[acyl-carrier-protein] and UDP-N-acetyl-alpha-D-glucosamine
Step 2 of 6: UDP-3-O-acyl-N-acetylglucosamine deacetylase, gene lpxC (CKO_03279), UniProt A8ALK0, EC 3.5.1.108
  a UDP-3-O-[(3R)-3-hydroxyacyl]-N-acetyl-alpha-D-glucosamine + H2O = a UDP-3-O-[(3R)-3-hydroxyacyl]-alpha-D-glucosamine + acetate [RHEA:67816]
  Cofactors: Zn(2+)
  Evidence for the pathway: by sequence model
Step 5 of 6: Lipid-A-disaccharide synthase, gene lpxB (CKO_03184), UniProt A8ALA6, EC 2.4.1.182
  2-N,3-O-bis[(3R)-3-hydroxytetradecanoyl]-alpha-D-glucosaminyl 1-phosphate + UDP-2-N,3-O-bis[(3R)-3-hydroxytetradecanoyl]-alpha-D-glucosamine = lipid A disaccharide (E. coli) + UDP + H(+) [RHEA:22668]
  a lipid X + a UDP-2-N,3-O-bis[(3R)-3-hydroxyacyl]-alpha-D-glucosamine = a lipid A disaccharide + UDP + H(+) [RHEA:67828]
  Evidence for the pathway: by sequence model
Step 6 of 6: Tetraacyldisaccharide 4'-kinase, gene lpxK (CKO_02155), UniProt A8AIG6, EC 2.7.1.130
  a lipid A disaccharide + ATP = a lipid IVA + ADP + H(+) [RHEA:67840]
  Function: Transfers the gamma-phosphate of ATP to the 4'-position of a tetraacyldisaccharide 1-phosphate intermediate (termed DS-1-P) to form tetraacyldisaccharide 1,4'-bis-phosphate (lipid IVA).
  Evidence for the pathway: by sequence model
